Organism: Homo sapiens
Category: Metabolite Pathway / Drug Action

Description:
Entecavir, known as the brand name Baraclude, is a guanine analogue oral antiviral drug used in the treatment of chronic hepatitis B for patients with active viral replication, histological evidence of active disease, or persistent elevations in liver transaminases. Entecavir competes with the natural substrate deoxyguanosine triphosphate (dGTP), which functionally inhibits all three activities of HBV polymerase (reverse transcriptase). This inhibits base priming, reverse transcription from messenger RNA, and synthesis of the positive strand of BV DNA. Since less viral DNA is formed, less of this DNA is available in the nucleus to undergo transcription and translation, consequently, less viral proteins are formed. This reduces the formation of new viruses since there are fewer viral proteins.

Compounds and other labels in the diagram:
Entecavir; Inhibition; Protein

References:
PMID 17125436, PMID 20169198, PMID 29126136

Pathway: Entecavir Action Pathway (SMP0125901)